MNXR205535: reaction in the MetaNetX namespace

Reaction: adrenic acid (MNXM1560555) + H(+) (MNXM1) + cholesterol (MNXM726122) = CE(22:4(7Z,10Z,13Z,16Z)) (MNXM736470) + H2O (WATER)
Mass and charge balanced.
Compounds:
- adrenic acid (MNXM1560555; vmhM:adrn), C22H35O2, charge -1, SMILES CCCCC/C=C\CC=CC/C=C\C/C=C\CCCCCC(=O)[O-]
- H(+) (MNXM1; mnx:PROTON), H, charge 1, SMILES [H+]
- cholesterol (MNXM726122; chebi:16113), C27H46O, charge 0, SMILES CC(C)CCC[C@@H](C)[C@H]1CC[C@H]2[C@@H]3CC=C4C[C@@H](O)CC[C@]4(C)[C@H]3CC[C@]12C
- CE(22:4(7Z,10Z,13Z,16Z)) (MNXM736470; chebi:142698), C49H80O2, charge 0, SMILES CCCCC/C=C\C/C=C\C/C=C\C/C=C\CCCCCC(=O)O[C@H]1CC[C@@]2(C)C(=CC[C@H]3[C@@H]4CC[C@H]([C@H](C)CCCC(C)C)[C@@]4(C)CC[C@@H]32)C1
- H2O (WATER; mnx:WATER), H2O, charge 0, SMILES [H]O[H]

The same reaction in each source database:
- VMH HMR_3590: Water + Cholest-5-En-3Beta-Yl (7Z,10Z,13Z,16Z-Docosatetraenoate) => h + cholesterol + adrenic acid
- VMH HMR_3736: Water + Cholest-5-En-3Beta-Yl (7Z,10Z,13Z,16Z-Docosatetraenoate) => h + cholesterol + adrenic acid
